Organism: Homo sapiens
Source: PhosphoSitePlus regulatory sites

Modified sites with a known effect (4):
- T73 phosphorylation: LLRIRPLtPVSDSGD | function: molecular association, regulation | protein binding: SIN3A (disrupted) | PMID 12006497
- S111 phosphorylation: LCITPPQsPDLVEPS | function: molecular association, regulation | protein binding: SIN3A (disrupted) | PMID 12006497
- S124 phosphorylation: PSTRTPVsPQVTDSK | function: molecular association, regulation | protein binding: SIN3A (disrupted) | PMID 12006497
- S166 phosphorylation: GLEPVPSsPCRAKGT | function: molecular association, regulation | protein binding: SIN3A (disrupted) | PMID 12006497

Protein: KLF11 (KLF transcription factor 11)
Protein type: C2H2-type zinc finger protein; DNA-binding; Transcription factor
UniProt: O14901
